# NAD+ transhydrogenase (Uncharacterized protein, XELAEV_18010984mg, UniProt A0A1L8HRN5)

Organism: not recorded

## Reactions catalysed
NAD + NADPH <=> NADP + NADH